Text mining of the figure suggests these Homo sapiens genes: PRKAG2, PRKAA1, PRKAA2, PRKAB1, PRKAB2, PRKAG1, PRKAG3

Caption: Schematic diagram depicting the likely cellular events through which melatonin recovers mitochondrial homeostasis via the AMPK/ER stress pathway under H2O2 exposure, resulting in BMSC survival. ER stress-induced mitochondrial dysfunction plays an important role in BMSC oxidative stress injury. Melatonin treatment reduces BMSC damage and improves cell functions after H2O2 insult. Such cytoprotective effects seem to be largely due to the attenuation of ROS overproduction and the maintenance of mitochondrial homeostasis, which involves AMPK/ER stress signaling pathways, subsequently leading to the inhibition of cell apoptosis
Paper: Melatonin suppresses ER stress-dependent proapoptotic effects via AMPK in bone mesenchymal stem cells during mitochondrial oxidative damage. Chongxi Fan, et al. Stem Cell Res Ther. 2020;11:442. PMC7560057, F9
Pathway figure: Schematic diagram depicting the likely cellular events through which melatonin recovers mitochondrial homeostasis via the AMPK/ER stress pathway under H2O2 exposure, resulting in BMSC survival
